SLC4A1AP: innate immunity interactions
Curated in InnateDB. Organism: Homo sapiens.

APP physically associates with SLC4A1AP (physical association). protein array, PMID 21832049